# Estrogen resistance syndrome
KEGG disease H02061
Category: Endocrine and metabolic disease

Estrogen resistance syndrome is a rare, genetic endocrine disease, characterized by estrogen-receptor (ESR) insensitivity to estrogens. A few patients who have mutations in ESR1 gene have been reported. An adult male who was tall and had incomplete epiphyseal closure, and a young woman with delayed puberty have been described.

Genes
* ESR1 (estrogen receptor 1)

Pathways
* Endocrine resistance (hsa01522)
* Prolactin signaling pathway (hsa04917)
* Estrogen signaling pathway (hsa04915)

Networks
* KISS1-GnRH-LH/FSH-E2 signaling (nt06323)

Classification
* Human diseases in ICD-11 classification > 05 Endocrine, nutritional or metabolic diseases > Endocrine diseases > Certain disorders of puberty > 5A90  Disorder of puberty due to oestrogen resistance
* Pathway-based classification of diseases > Endocrine system > nt06323  KISS1-GnRH-LH/FSH-E2 signaling

Comment
* This syndrome is distinct from resistance to hormone therapy.

Cross-references
* ICD-11: 5A90
* OMIM: 615363

References
* Quaynor SD et al. Delayed puberty and estrogen resistance in a woman with estrogen receptor alpha variant. N Engl J Med 369:164-71 (2013) doi:10.1056/NEJMoa1303611
* Smith EP et al. Estrogen resistance caused by a mutation in the estrogen-receptor gene in a man. N Engl J Med 331:1056-61 (1994) PMID:8090165
* Bernard V et al. Familial Multiplicity of Estrogen Insensitivity Associated With a Loss-of-Function ESR1 Mutation. J Clin Endocrinol Metab 102:93-99 (2017) doi:10.1210/jc.2016-2749
